CDKN1B (cyclin-dependent kinase inhibitor 1B (p27, Kip1))
Signalling relations curated in SPIKE. Organism: Homo sapiens.

- Member of: cyclin D1*/CDK6/CDKN1B (complex); cyclin D1*/CDK4/CDKN1B (complex); CDKN1/B/C (family)
- Upstream: MIR222 inhibits (-) CDKN1B. activity assay [Medina 2008, PMID 18413744] [Fornari 2008, PMID 18521080] [Galardi 2007, PMID 17569667] [Felicetti 2008, PMID 18417445] [Wan 2011, PMID 21741842] [Wang 2008, PMID 19107216] [Gillies 2007, PMID 17721077] [Miller 2008, PMID 18708351]
- Upstream: PRKC inhibits (-) CDKN1B by phosphorylation [Forti 2011, PMID 21571010]
- Upstream: ATM regulates (effect not stated) CDKN1B by phosphorylation [Matsuoka 2007, PMID 17525332]
- Upstream: JAG1 activates (+) CDKN1B [Brooker 2006, PMID 16495313]
- Upstream: AKT1 inhibits (-) CDKN1B by phosphorylation [Fang 2011, PMID 22119715] [Shin 2002, PMID 12244301] [Lal 2009, PMID 19377290]
- Upstream: mir-221 inhibits (-) CDKN1B [Fornari 2008, PMID 18521080] [Medina 2008, PMID 18413744]
- Upstream: AKT1 activates (+) CDKN1B by phosphorylation. Phosphorylation of p27 at Thr-157 by AKT-1 induce its cytoplasmic localization.PMID: 12851486 [Altomare 2005, PMID 16288292] [Larrea 2009, PMID 19829074]
- Upstream: STAT1 activates (+) CDKN1B by transcription regulation [Youlyouz-Marfak 2008, PMID 17992189]
- Upstream: MIR181A2 inhibits (-) CDKN1B by translational regulation [Wan 2011, PMID 21741842] [Cuesta 2009, PMID 19273599] [Fornari 2008, PMID 18521080]
- Upstream: CycE-Cdk2 activates (+) CDKN1B. Phosphorylation of p27 by cyclin E/CDK2 at Thr-187 results in targeting p27 for its degradation by proteolysisPMID: 10385618 Generated from Curie catalysis re169_c_s723 and reaction (re169) [Calzone 2008, PMID 18319725]
- Upstream: MIR221 inhibits (-) CDKN1B by mrna stability [Miller 2008, PMID 18708351] [Galardi 2007, PMID 17569667] [Felicetti 2008, PMID 18417445] [Wan 2011, PMID 21741842] [Zhang 2009, PMID 19424584] [Gillies 2007, PMID 17721077] [Park 2009, PMID 19730150] [Mercatelli 2008, PMID 19107213] [Medina 2008, PMID 18413744] [Fornari 2008, PMID 18521080]
- Upstream: MIR181A1 inhibits (-) CDKN1B by mrna stability [Wan 2011, PMID 21741842] [Cuesta 2009, PMID 19273599] [Fornari 2008, PMID 18521080]
- Upstream: mir181 inhibits (-) CDKN1B by mrna stability [Wan 2011, PMID 21741842] [Fornari 2008, PMID 18521080] [Cuesta 2009, PMID 19273599]
- Upstream: COPS5 inhibits (-) CDKN1B by dephosphorylation [Wei 2008, PMID 18926707]
- Upstream: 14-3-3 inhibits (-) CDKN1B by physical interaction [Mohammad 2009, PMID 19481982]
- Upstream: FOXO3 activates (+) CDKN1B by transcription regulation [Brunet 2004, PMID 14976264]
- Upstream: SCF inhibits (-) CDKN1B by ubiquitination [Zhu 2004, PMID 15199159]
- Upstream: CK2 regulates (effect not stated) CDKN1B by phosphorylation [Tapia 2004, PMID 15034923]
- Upstream: AMPK activates (+) CDKN1B by phosphorylation [Liang 2007, PMID 17237771]
- Upstream: KMT2A activates (+) CDKN1B by transcription regulation [Balogh 2006, PMID 16997566]
- Upstream: FOXO1 regulates (effect not stated) CDKN1B by transcription regulation [Nakamura 2000, PMID 11073996]
- Upstream: FOXM1 regulates (effect not stated) CDKN1B by transcription regulation [Wang 2005, PMID 16314512] [Kalinichenko 2004, PMID 15082532] [Wang 2002, PMID 12221098] [Kalin 2006, PMID 16452231]
- Upstream: TAF1 activates (+) CDKN1B by transcription regulation. TAF1 as a regulator for apoptosis in response to genotoxic stress. oNE OF THE MAIN TARGETS IN THE GENES CDKN1B (P27KIP1)/ [Kimura 2008, PMID 18684994]
- Upstream: RCHY1 inhibits (-) CDKN1B by ubiquitination [Hattori 2007, PMID 18006823] [Shimada 2009, PMID 19445020]
- Downstream: CDKN1B inhibits (-) CCND3 by physical interaction [Schmider-Ross 2006, PMID 16328436]
- Interacts with: YWHAE (IP) [PMID 16189514]; YWHAG (Y2H) [PMID 17145710]; YWHAB (Y2H) [PMID 17145710]; YES1 (Y2H) [PMID 17145710]; ARHGDIA (IP) [PMID 16169070]; UCHL1 (IP) [PMID 16189514]; YWHAQ (IP) [PMID 12042314, 16713569]; COPS5 (Y2H) [PMID 17145710]; FOXM1 [PMID 15082532]; CCNA1 (IP) [PMID 16189514]; CCNB1 (Y2H) [PMID 17145710]; NUTF2 (Y2H) [PMID 17145710]; CCNA2 (Y2H) [PMID 17145710]; CCND2 (IP) [PMID 16189514]; GRB2 (IP) [PMID 16189514]; CDKN1A (IP) [PMID 16189514]; TRAF2 (IP) [PMID 16189514, 16713569]; CDK4 (IP) [PMID 16189514, 17053782]; SRC (Y2H) [PMID 17145710]; CCND1 (Y2H) [PMID 17145710]; SKP2 (IP) [PMID 16189514]; AKT1 [PMID 12042314]; CCND3 (IP) [PMID 16189514]; STMN1 (Y2H) [PMID 17145710]; LYN (Y2H) [PMID 17145710]
- Interacts with: PER3 [PMID 15523643, 16623715]; CDK2 (IP) [PMID 16189514, 17053782]; CCNE1 (Y2H) [PMID 17145710]; RAN (Y2H) [PMID 17145710]; KPNA3 (Y2H) [PMID 17145710]; KPNA5 (Y2H) [PMID 17145710]